Organism: Pseudomonas aeruginosa PAO1
Source: PAMDB

Proteins
Uroporphyrinogen decarboxylase (hemE, PA5034); probable magnesium chelatase (PA2942); Coproporphyrinogen-III oxidase, aerobic (hemF, PA0024); Oxygen-independent coproporphyrinogen-III oxidase (hemN, PA1546); Oxygen-independent coproporphyrinogen-III oxidase-like protein yggW (yggW, PA0386)

Metabolites
131-hydroxy-magnesium-protoporphyrin+IX+13-monomethyl+ester; 131-oxo-magnesium-protoporphyrin+IX+13-monomethyl+ester; chlorophyllide+a; NADP+; protochlorophyllide+a; 2,4-divinyl+protochlorophyllide+a; NADPH; S-adenosyl-L-methionine; S-adenosyl-L-homocysteine; magnesium-protoporphyrin+IX+13-monomethyl+ester; H2O; ATP; Mg-protoporphyrin; phosphate; ADP; H+; uroporphyrinogen-III; coproporphyrinogen+III; CO2; oxygen; protoporphyrinogen+IX; protoporphyrin+IX; hydrogen+peroxide

Pathway: chlorophyllide a biosynthesis I (aerobic, light-dependent) (CHLOROPHYLL-SYN)